Kluyveromyces_marxianus-GEM: Fatty acid biosynthesis
Organism: Kluyveromyces marxianus
82 reactions and 7 genes.

- H2O + hexadecanoyl-[acp] -> ACP1 + H+ + palmitate in the cytoplasm. Oleoyl-[acyl-carrier protein] hydrolase (EC 2.3.1.85, 3.1.2.14), encoded by FAS1.
- acetyl-CoA + ACP1 -> acetyl-ACP + CoA in the cytoplasm. acetyl-CoA:[acyl-carrier-protein] S-acetyltransferase (EC 2.3.1.38, 2.3.1.85, 2.3.1.86, 2.3.1.180), encoded by FAS1 or FAS2.
- acetyl-ACP + carboxyacetyl-ACP -> acetoacetyl-[acp] + ACP1 + CO2 in the cytoplasm. Acyl-[acyl-carrier-protein]:malonyl-[acyl-carrier-protein] C-acyltransferase (decarboxylating) (EC 2.3.1.41, 2.3.1.85, 2.3.1.86, 2.3.1.179), encoded by CEM1.
- ACP1 + H+ + malonyl-CoA <-> carboxyacetyl-ACP + CoA in the cytoplasm. Malonyl-CoA:[acyl-carrier-protein] S-malonyltransferase (EC 2.3.1.39, 2.3.1.85, 2.3.1.86), encoded by FAS1 or FAS2 or MCT1.
- carboxyacetyl-ACP + dodecanoyl-[acp] -> 3-oxotetradecanoyl-[acp] + ACP1 + CO2 in the cytoplasm. dodecanoyl-[acyl-carrier-protein]:malonyl-[acyl-carrier-protein] C-acyltransferase (decarboxylating) (EC 2.3.1.41, 2.3.1.85, 2.3.1.86, 2.3.1.179), encoded by CEM1 or FAS1 or FAS2.
- H2O + tetradecanoyl-[acp] <-> ACP1 + H+ + myristate in the cytoplasm. H2O[c]+tetradecanoyl-[acp][c]<=>ACP1[c]+myristate[c] (EC 3.1.2.14), encoded by FAS1.
- (3R)-3-hydroxytetradecanoyl-[acp] + NADP(+) <-> 3-oxotetradecanoyl-[acp] + H+ + NADPH in the cytoplasm. (3R)-3-Hydroxytetradecanoyl-[acyl-carrier-protein]:NADP+ oxidoreductase (EC 1.1.1.100, 2.3.1.85, 2.3.1.86), encoded by FAS1 or FAS2.
- butyryl-[acp] + carboxyacetyl-ACP -> 3-oxohexanoyl-[acp] + ACP1 + CO2 in the cytoplasm. butyryl-[acyl-carrier protein]:malonyl-[acyl-carrier-protein] C-acyltransferase (decarboxylating) (EC 2.3.1.41, 2.3.1.85, 2.3.1.86, 2.3.1.179), encoded by CEM1 or FAS1 or FAS2.
- (R)-3-hydroxyhexanoyl-[acp] + NADP(+) <-> 3-oxohexanoyl-[acp] + H+ + NADPH in the cytoplasm. (3R)-3-Hydroxyhexanoyl-[acyl-carrier-protein]:NADP+ oxidoreductase (EC 1.1.1.100, 2.3.1.85, 2.3.1.86), encoded by FAS1 or FAS2.
- carboxyacetyl-ACP + hexanoyl-[acp] -> 3-oxooctanoyl-[acp] + ACP1 + CO2 in the cytoplasm. hexanoyl-[acyl-carrier protein]:malonyl-[acyl-carrier-protein] C-acyltransferase (decarboxylating) (EC 2.3.1.41, 2.3.1.85, 2.3.1.86, 2.3.1.179), encoded by CEM1 or FAS1 or FAS2.
- (3R)-3-hydroxyoctanoyl-[acp] + NADP(+) <-> 3-oxooctanoyl-[acp] + H+ + NADPH in the cytoplasm. (3R)-3-Hydroxyoctanoyl-[acyl-carrier-protein]:NADP+ oxidoreductase (EC 1.1.1.100, 2.3.1.85, 2.3.1.86), encoded by FAS1 or FAS2.
- carboxyacetyl-ACP + octanoyl-ACP -> 3-oxodecanoyl-[acp] + ACP1 + CO2 in the cytoplasm. Octanoyl-[acyl-carrier protein]:malonyl-[acyl-carrier-protein] C-acyltransferase (decarboxylating) (EC 2.3.1.41, 2.3.1.85, 2.3.1.86, 2.3.1.179), encoded by CEM1 or FAS1 or FAS2.
- (3R)-3-hydroxydecanoyl-[acp] + NADP(+) <-> 3-oxodecanoyl-[acp] + H+ + NADPH in the cytoplasm. (3R)-3-Hydroxydecanoyl-[acyl-carrier-protein]:NADP+ oxidoreductase (EC 1.1.1.100, 2.3.1.85, 2.3.1.86), encoded by FAS1 or FAS2.
- carboxyacetyl-ACP + decanoyl-[acp] -> 3-oxododecanoyl-[acp] + ACP1 + CO2 in the cytoplasm. Decanoyl-[acyl-carrier protein]:malonyl-[acyl-carrier-protein] C-acyltransferase (decarboxylating) (EC 2.3.1.41, 2.3.1.85, 2.3.1.86, 2.3.1.179), encoded by CEM1 or FAS1 or FAS2.
- (R)-3-hydroxydodecanoyl-[acp] + NADP(+) <-> 3-oxododecanoyl-[acp] + H+ + NADPH in the cytoplasm. (3R)-3-Hydroxydodecanoyl-[acyl-carrier-protein]:NADP+ oxidoreductase (EC 1.1.1.100, 2.3.1.85, 2.3.1.86), encoded by FAS1 or FAS2.
- carboxyacetyl-ACP + tetradecanoyl-[acp] -> 3-oxohexadecanoyl-[acp] + ACP1 + CO2 in the cytoplasm. Tetradecanoyl-[acyl-carrier protein]:malonyl-[acyl-carrier-protein] C-acyltransferase (decarboxylating) (EC 2.3.1.41, 2.3.1.85, 2.3.1.86, 2.3.1.179), encoded by CEM1 or FAS1 or FAS2.
- (3R)-3-hydroxypalmitoyl-[acp] + NADP(+) <-> 3-oxohexadecanoyl-[acp] + H+ + NADPH in the cytoplasm. (3R)-3-Hydroxypalmitoyl-[acyl-carrier-protein]:NADP+ oxidoreductase (EC 1.1.1.100, 2.3.1.85, 2.3.1.86), encoded by FAS1 or FAS2.
- carboxyacetyl-ACP + hexadecanoyl-[acp] -> 3-oxostearoyl-[acp] + ACP1 + CO2 in the cytoplasm. carboxyacetyl-ACP[c]+hexadecanoyl-[acp][c]=>3-oxostearoyl-[acp][c]+ACP1[c]+carbon dioxide[c] (EC 2.3.1.41, 2.3.1.179, 2.3.1.-), encoded by CEM1 or FAS2.
- 3-oxostearoyl-[acp] + H+ + NADPH -> 3-hydroxyoctadecanoyl-[acp] + NADP(+) in the cytoplasm. 3-oxostearoyl-[acp][c]+H+[c]+NADPH[c]=>3-hydroxyoctadecanoyl-[acp][c]+NADP(+)[c] (EC 1.1.1.100), encoded by FAS2.
- butyryl-[acp] + NADP(+) <-> but-2-enoyl-[acp] + H+ + NADPH in the cytoplasm. Butyryl-[acyl-carrier protein]:malonyl-CoA C-acyltransferase(decarboxylating, oxoacyl- and enoyl-reducing and thioester-hydrolysing) (EC 1.3.1.10), encoded by ETR1.
- (3R)-3-hydroxybutanoyl-[acp] <-> but-2-enoyl-[acp] + H2O in the cytoplasm. (3R)-3-Hydroxybutanoyl-[acyl-carrier-protein] hydro-lyase (EC 4.2.1.58), encoded by FAS1.
- butyryl-[acp] + NAD <-> but-2-enoyl-[acp] + H+ + NADH in the cytoplasm. Butyryl-[acyl-carrier protein]:malonyl-CoA C-acyltransferase(decarboxylating, oxoacyl- and enoyl-reducing) (EC 1.3.1.9, 2.3.1.86), encoded by FAS1 or FAS2.
- (3R)-3-hydroxybutanoyl-[acp] + NADP(+) <-> acetoacetyl-[acp] + H+ + NADPH in the cytoplasm. (3R)-3-Hydroxybutanoyl-[acyl-carrier protein]:NADP+ oxidoreductase (EC 1.1.1.100, 2.3.1.85, 2.3.1.86), encoded by FAS2.
- dodecanoyl-[acp] + NADP(+) <-> H+ + NADPH + trans-dodec-2-enoyl-[acp] in the cytoplasm. Dodecanoyl-[acyl-carrier protein]: malonyl-CoA C-acyltransferase(decarboxylating, oxoacyl- and enoyl-reducing and thioester-hydrolysing) (EC 1.3.1.10, 2.3.1.85), encoded by ETR1.
- dodecanoyl-[acp] + NAD <-> H+ + NADH + trans-dodec-2-enoyl-[acp] in the cytoplasm. Dodecanoyl-[acyl-carrier protein]:malonyl-CoA C-acyltransferase(decarboxylating, oxoacyl- and enoyl-reducing) (EC 1.3.1.9, 2.3.1.86), encoded by FAS1 or FAS2.
- (R)-3-hydroxydodecanoyl-[acp] <-> H2O + trans-dodec-2-enoyl-[acp] in the cytoplasm. (3R)-3-Hydroxybutanoyl-[acyl-carrier-protein] hydro-lyase (EC 2.3.1.85, 2.3.1.86, 4.2.1.58, 4.2.1.60), encoded by FAS1 or FAS2.
- hexanoyl-[acp] + NADP(+) <-> H+ + NADPH + trans-hex-2-enoyl-[acp] in the cytoplasm. Hexanoyl-[acyl-carrier protein]:oxoacyl- and enoyl-reducing and thioester-hydrolysing) (EC 1.3.1.10, 2.3.1.85), encoded by ETR1.
- (R)-3-hydroxyhexanoyl-[acp] <-> H2O + trans-hex-2-enoyl-[acp] in the cytoplasm. (3R)-3-Hydroxybutanoyl-[acyl-carrier-protein] hydro-lyase (EC 2.3.1.85, 2.3.1.86, 4.2.1.58), encoded by FAS1 or FAS2.
- hexanoyl-[acp] + NAD <-> H+ + NADH + trans-hex-2-enoyl-[acp] in the cytoplasm. Hexanoyl-[acyl-carrier protein]:malonyl-CoA C-acyltransferase(decarboxylating, oxoacyl- and enoyl-reducing) (EC 1.3.1.9, 2.3.1.86), encoded by FAS1 or FAS2.
- NADP(+) + octanoyl-ACP <-> H+ + NADPH + trans-oct-2-enoyl-[acp] in the cytoplasm. Octanoyl-[acyl-carrier protein]:malonyl-CoA C-acyltransferase(decarboxylating, oxoacyl- and enoyl-reducing and thioester-hydrolysing) (EC 1.3.1.10, 2.3.1.85), encoded by ETR1.
- (3R)-3-hydroxyoctanoyl-[acp] <-> H2O + trans-oct-2-enoyl-[acp] in the cytoplasm. (3R)-3-Hydroxybutanoyl-[acyl-carrier-protein] hydro-lyase; (EC 2.3.1.85, 2.3.1.86, 4.2.1.58, 4.2.1.59), encoded by FAS1 or FAS2.
- NAD + octanoyl-ACP <-> H+ + NADH + trans-oct-2-enoyl-[acp] in the cytoplasm. Octanoyl-[acyl-carrier protein]:malonyl-CoA C-acyltransferase(decarboxylating, oxoacyl- and enoyl-reducing) (EC 1.3.1.9, 2.3.1.86), encoded by FAS1 or FAS2.
- decanoyl-[acp] + NADP(+) <-> H+ + NADPH + trans-dec-2-enoyl-[acp] in the cytoplasm. Decanoyl-[acyl-carrier protein]:malonyl-CoA C-acyltransferase(decarboxylating, oxoacyl- and enoyl-reducing and thioester-hydrolysing) (EC 1.3.1.10, 2.3.1.85), encoded by ETR1.
- (3R)-3-hydroxydecanoyl-[acp] <-> H2O + trans-dec-2-enoyl-[acp] in the cytoplasm. (3R)-3-Hydroxybutanoyl-[acyl-carrier-protein] hydro-lyase (EC 2.3.1.85, 2.3.1.86, 4.2.1.58, 4.2.1.60), encoded by FAS1 or FAS2.
- decanoyl-[acp] + NAD <-> H+ + NADH + trans-dec-2-enoyl-[acp] in the cytoplasm. Decanoyl-[acyl-carrier protein]:malonyl-CoA C-acyltransferase(decarboxylating, oxoacyl- and enoyl-reducing) (EC 1.3.1.9, 2.3.1.86), encoded by FAS1 or FAS2.
- NADP(+) + tetradecanoyl-[acp] <-> H+ + NADPH + trans-tetradec-2-enoyl-[acp] in the cytoplasm. Tetradecanoyl-[acyl-carrier protein]:malonyl-CoA C-acyltransferase(decarboxylating, oxoacyl- and enoyl-reducing and thioester-hydrolysing) (EC 1.3.1.10, 2.3.1.85), encoded by ETR1.
- (3R)-3-hydroxytetradecanoyl-[acp] <-> H2O + trans-tetradec-2-enoyl-[acp] in the cytoplasm. (3R)-3-Hydroxypalmitoyl-[acyl-carrier-protein] hydro-lyase (EC 2.3.1.85, 2.3.1.86, 4.2.1.61), encoded by FAS1 or FAS2.
- NAD + tetradecanoyl-[acp] <-> H+ + NADH + trans-tetradec-2-enoyl-[acp] in the cytoplasm. Tetradecanoyl-[acyl-carrier protein]:malonyl-CoA C-acyltransferase(decarboxylating, oxoacyl- and enoyl-reducing) (EC 1.3.1.9, 2.3.1.86), encoded by FAS1 or FAS2.
- hexadecanoyl-[acp] + NADP(+) <-> H+ + NADPH + trans-hexadec-2-enoyl-[acp] in the cytoplasm. Hexadecanoyl-[acyl-carrier protein:malonyl-CoA C-acyltransferase(decarboxylating, oxoacyl- and enoyl-reducing and thioester-hydrolysing) (EC 1.3.1.10, 2.3.1.85), encoded by ETR1.
- (3R)-3-hydroxypalmitoyl-[acp] <-> H2O + trans-hexadec-2-enoyl-[acp] in the cytoplasm. (3R)-3-Hydroxypalmitoyl-[acyl-carrier-protein] hydro-lyase (EC 2.3.1.85, 2.3.1.86, 4.2.1.61), encoded by FAS1 or FAS2.
- hexadecanoyl-[acp] + NAD <-> H+ + NADH + trans-hexadec-2-enoyl-[acp] in the cytoplasm. Hexadecanoyl-[acyl-carrier protein]:malonyl-CoA C-acyltransferase(decarboxylating, oxoacyl- and enoyl-reducing) (EC 1.3.1.9, 2.3.1.86), encoded by FAS1 or FAS2.
- 3-hydroxyoctadecanoyl-[acp] -> (2E)-octadecenoyl-[acp] + H2O in the cytoplasm. 3-hydroxyoctadecanoyl-[acp][c]=>(2E)-octadecenoyl-[acp][c]+H2O[c] (EC 4.2.1.-), no gene assigned.
- (2E)-octadecenoyl-[acp] + H+ + NADH -> NAD + octadecanoyl-[acp] in the cytoplasm. (2E)-octadecenoyl-[acp][c]+H+[c]+NADH[c]=>NAD[c]+octadecanoyl-[acp][c] (EC 1.3.1.-), encoded by FAS1.
- H+ + NADH + octadecanoyl-[acp] + oxygen -> 2 H2O + NAD + oleoyl-[acp] in the cytoplasm. Acyl-[acyl-carrier-protein],hydrogen-donor:oxygen oxidoreductase (EC 1.14.19.2), no gene assigned.
- H2O + oleoyl-[acp] -> ACP1 + H+ + oleate in the cytoplasm. Oleoyl-[acyl-carrier-protein] hydrolase (EC 3.1.2.14), encoded by FAS1.
- H2O + octadecanoyl-[acp] -> ACP1 + H+ + stearate in the cytoplasm. H2O[c]+octadecanoyl-[acp][c]=>ACP1[c]+stearate[c] (EC 3.1.2.14), encoded by FAS1.
- dodecanoyl-[acp] + H2O -> ACP1 + H+ + laurate in the cytoplasm. Dodecanoyl-[acyl-carrier-protein] hydrolase (EC 3.1.2.14, 3.1.2.21), encoded by FAS1.
- (3R)-3-hydroxybutanoyl-[acp] <-> but-2-enoyl-[acp] + H2O in the mitochondrion. (3R)-3-Hydroxybutanoyl-[acyl-carrier-protein] hydro-lyase (EC 4.2.1.58), encoded by FAS1.
- butyryl-[acp] + NAD <-> but-2-enoyl-[acp] + H+ + NADH in the mitochondrion. Butyryl-[acyl-carrier protein]:malonyl-CoA C-acyltransferase(decarboxylating, oxoacyl- and enoyl-reducing) (EC 1.3.1.9, 2.3.1.86), encoded by FAS1 or FAS2.
- butyryl-[acp] + NADP(+) <-> but-2-enoyl-[acp] + H+ + NADPH in the mitochondrion. Butyryl-[acyl-carrier protein]:malonyl-CoA C-acyltransferase(decarboxylating, oxoacyl- and enoyl-reducing and thioester-hydrolysing) (EC 1.3.1.10), encoded by ETR1.
- (3R)-3-hydroxybutanoyl-[acp] + NADP(+) <-> acetoacetyl-[acp] + H+ + NADPH in the mitochondrion. (3R)-3-Hydroxybutanoyl-[acyl-carrier protein]:NADP+ oxidoreductase (EC 1.1.1.100, 2.3.1.85, 2.3.1.86), encoded by FAS2.
- (3R)-3-hydroxydecanoyl-[acp] + NADP(+) <-> 3-oxodecanoyl-[acp] + H+ + NADPH in the mitochondrion. (3R)-3-Hydroxydecanoyl-[acyl-carrier-protein]:NADP+ oxidoreductase (EC 1.1.1.100, 2.3.1.85, 2.3.1.86), encoded by FAS2.
- (3R)-3-hydroxydecanoyl-[acp] <-> H2O + trans-dec-2-enoyl-[acp] in the mitochondrion. (3R)-3-Hydroxybutanoyl-[acyl-carrier-protein] hydro-lyase (EC 2.3.1.85, 2.3.1.86, 4.2.1.58, 4.2.1.60), encoded by FAS1 or FAS2.
- decanoyl-[acp] + NAD <-> H+ + NADH + trans-dec-2-enoyl-[acp] in the mitochondrion. Decanoyl-[acyl-carrier protein]:malonyl-CoA C-acyltransferase(decarboxylating, oxoacyl- and enoyl-reducing) (EC 1.3.1.9, 2.3.1.86), encoded by FAS1 or FAS2.
- decanoyl-[acp] + NADP(+) <-> H+ + NADPH + trans-dec-2-enoyl-[acp] in the mitochondrion. Decanoyl-[acyl-carrier protein]:malonyl-CoA C-acyltransferase(decarboxylating, oxoacyl- and enoyl-reducing and thioester-hydrolysing) (EC 1.3.1.10, 2.3.1.85), encoded by ETR1.
- (3R)-3-hydroxyoctanoyl-[acp] <-> H2O + trans-oct-2-enoyl-[acp] in the mitochondrion. (3R)-3-Hydroxybutanoyl-[acyl-carrier-protein] hydro-lyase; (EC 2.3.1.85, 2.3.1.86, 4.2.1.58, 4.2.1.59), encoded by FAS1 or FAS2.
- NAD + octanoyl-ACP <-> H+ + NADH + trans-oct-2-enoyl-[acp] in the mitochondrion. Octanoyl-[acyl-carrier protein]:malonyl-CoA C-acyltransferase(decarboxylating, oxoacyl- and enoyl-reducing) (EC 1.3.1.9, 2.3.1.86), encoded by FAS1 or FAS2.
- NADP(+) + octanoyl-ACP <-> H+ + NADPH + trans-oct-2-enoyl-[acp] in the mitochondrion. Octanoyl-[acyl-carrier protein]:malonyl-CoA C-acyltransferase(decarboxylating, oxoacyl- and enoyl-reducing and thioester-hydrolysing) (EC 1.3.1.10, 2.3.1.85), encoded by ETR1.
- (3R)-3-hydroxypalmitoyl-[acp] <-> H2O + trans-hexadec-2-enoyl-[acp] in the mitochondrion. (3R)-3-Hydroxypalmitoyl-[acyl-carrier-protein] hydro-lyase (EC 2.3.1.85, 2.3.1.86, 4.2.1.61), encoded by FAS1 or FAS2.
- hexadecanoyl-[acp] + NAD <-> H+ + NADH + trans-hexadec-2-enoyl-[acp] in the mitochondrion. Hexadecanoyl-[acyl-carrier protein]:malonyl-CoA C-acyltransferase(decarboxylating, oxoacyl- and enoyl-reducing) (EC 1.3.1.9, 2.3.1.86), encoded by FAS1 or FAS2.
- hexadecanoyl-[acp] + NADP(+) <-> H+ + NADPH + trans-hexadec-2-enoyl-[acp] in the mitochondrion. Hexadecanoyl-[acyl-carrier protein:malonyl-CoA C-acyltransferase(decarboxylating, oxoacyl- and enoyl-reducing and thioester-hydrolysing) (EC 1.3.1.10, 2.3.1.85), encoded by ETR1.
- (3R)-3-hydroxytetradecanoyl-[acp] <-> H2O + trans-tetradec-2-enoyl-[acp] in the mitochondrion. (3R)-3-Hydroxypalmitoyl-[acyl-carrier-protein] hydro-lyase (EC 2.3.1.85, 2.3.1.86, 4.2.1.61), encoded by FAS1 or FAS2.
- NAD + tetradecanoyl-[acp] <-> H+ + NADH + trans-tetradec-2-enoyl-[acp] in the mitochondrion. Tetradecanoyl-[acyl-carrier protein]:malonyl-CoA C-acyltransferase(decarboxylating, oxoacyl- and enoyl-reducing) (EC 1.3.1.9, 2.3.1.86), encoded by FAS1 or FAS2.
- NADP(+) + tetradecanoyl-[acp] <-> H+ + NADPH + trans-tetradec-2-enoyl-[acp] in the mitochondrion. Tetradecanoyl-[acyl-carrier protein]:malonyl-CoA C-acyltransferase(decarboxylating, oxoacyl- and enoyl-reducing and thioester-hydrolysing) (EC 1.3.1.10, 2.3.1.85), encoded by ETR1.
- dodecanoyl-[acp] + NAD <-> H+ + NADH + trans-dodec-2-enoyl-[acp] in the mitochondrion. Dodecanoyl-[acyl-carrier protein]:malonyl-CoA C-acyltransferase(decarboxylating, oxoacyl- and enoyl-reducing) (EC 1.3.1.9, 2.3.1.86), encoded by FAS1 or FAS2.
- dodecanoyl-[acp] + NADP(+) <-> H+ + NADPH + trans-dodec-2-enoyl-[acp] in the mitochondrion. Dodecanoyl-[acyl-carrier protein]: malonyl-CoA C-acyltransferase(decarboxylating, oxoacyl- and enoyl-reducing and thioester-hydrolysing) (EC 1.3.1.10, 2.3.1.85), encoded by ETR1.
- (R)-3-hydroxyhexanoyl-[acp] <-> H2O + trans-hex-2-enoyl-[acp] in the mitochondrion. (3R)-3-Hydroxybutanoyl-[acyl-carrier-protein] hydro-lyase (EC 2.3.1.85, 2.3.1.86, 4.2.1.58), encoded by FAS1 or FAS2.
- hexanoyl-[acp] + NAD <-> H+ + NADH + trans-hex-2-enoyl-[acp] in the mitochondrion. Hexanoyl-[acyl-carrier protein]:malonyl-CoA C-acyltransferase(decarboxylating, oxoacyl- and enoyl-reducing) (EC 1.3.1.9, 2.3.1.86), encoded by FAS1 or FAS2.
- hexanoyl-[acp] + NADP(+) <-> H+ + NADPH + trans-hex-2-enoyl-[acp] in the mitochondrion. Hexanoyl-[acyl-carrier protein]:oxoacyl- and enoyl-reducing and thioester-hydrolysing) (EC 1.3.1.10, 2.3.1.85), encoded by ETR1.
- (2E)-octadecenoyl-[acp] + H+ + NADH -> NAD + octadecanoyl-[acp] in the mitochondrion. (2E)-octadecenoyl-[acp][m]+H+[m]+NADH[m]=>NAD[m]+octadecanoyl-[acp][m] (EC 1.3.1.-), encoded by FAS1.
- H2O + octadecanoyl-[acp] -> ACP1 + H+ + stearate in the mitochondrion. H2O[m]+octadecanoyl-[acp][m]=>ACP1[m]+stearate[m] (EC 3.1.2.14), encoded by FAS1.
- acetyl-CoA + ACP1 -> acetyl-ACP + CoA in the mitochondrion. acetyl-CoA:[acyl-carrier-protein] S-acetyltransferase (EC 2.3.1.38, 2.3.1.85, 2.3.1.86, 2.3.1.180), encoded by FAS1 or FAS2.
- acetyl-ACP + carboxyacetyl-ACP -> acetoacetyl-[acp] + ACP1 + CO2 in the mitochondrion. Acyl-[acyl-carrier-protein]:malonyl-[acyl-carrier-protein] C-acyltransferase (decarboxylating) (EC 2.3.1.41, 2.3.1.85, 2.3.1.86, 2.3.1.179), encoded by CEM1.
- ACP1 + H+ + malonyl-CoA <-> carboxyacetyl-ACP + CoA in the mitochondrion. Malonyl-CoA:[acyl-carrier-protein] S-malonyltransferase (EC 2.3.1.39, 2.3.1.85, 2.3.1.86), encoded by FAS1 or MCT1.
- decanoyl-[acp] + H2O -> ACP1 + decanoate + H+ in the cytoplasm. decanoyl-[acp][c]+H2O[c]=>ACP1[c]+decanoate[c] (EC 3.1.2.-), encoded by KLMA_40090.
- H+ + hexadecanoyl-[acp] + NADH + oxygen -> 2 H2O + hexadecenoyl-[acp] + NAD in the cytoplasm. H+[c]+hexadecanoyl-[acp][c]+NADH[c]+oxygen[c]=>2 H2O[c]+hexadecenoyl-[acp][c]+NAD[c] (EC 1.14.19.2), no gene assigned.
- H2O + hexadecenoyl-[acp] -> ACP1 + H+ + palmitoleate in the cytoplasm. H2O[c]+hexadecenoyl-[acp][c]=>ACP1[c]+palmitoleate[c] (EC 3.1.2.14, 3.1.2.-), encoded by FAS1.
- H2O + hexadecenoyl-[acp] -> ACP1 + H+ + palmitoleate in the mitochondrion. H2O[m]+hexadecenoyl-[acp][m]=>ACP1[m]+palmitoleate[m] (EC 3.1.2.14, 3.1.2.-), encoded by FAS1.
- ATP + bicarbonate + holo-[carboxylase] <-> ADP + carboxybiotin-carboxyl-carrier protein + H+ + phosphate in the cytoplasm. biotin-carboxyl-carrier-protein:carbon-dioxide ligase (ADP-forming) (EC 6.3.4.14), encoded by ACC1.
- acetyl-CoA + carboxybiotin-carboxyl-carrier protein <-> holo-[carboxylase] + malonyl-CoA in the cytoplasm. Acetyl-CoA:carbon-dioxide ligase (ADP-forming) (EC 6.4.1.2), encoded by ACC1.
- ATP + bicarbonate + holo-[carboxylase] <-> ADP + carboxybiotin-carboxyl-carrier protein + H+ + phosphate in the mitochondrion. biotin-carboxyl-carrier-protein:carbon-dioxide ligase (ADP-forming) (EC 6.3.4.14), encoded by ACC1.
- acetyl-CoA [cytoplasm] + carboxybiotin-carboxyl-carrier protein [mitochondrion] <-> holo-[carboxylase] [mitochondrion] + malonyl-CoA [mitochondrion]. Acetyl-CoA:carbon-dioxide ligase (ADP-forming) (EC 6.4.1.2), encoded by ACC1.

Genes: FAS1, FAS2, MCT1, CEM1, ACC1, ETR1, KLMA_40090